SLC25A30
Organism: Homo sapiens
Identifier: Q5SVS4
Protein name: Kidney mitochondrial carrier protein 1

Regulation collected from pathway and interaction resources:
1. FOXP3 (Forkhead box protein P3) regulates transcription of SLC25A30 [HTRIdb; PMID 20554955]
2. hsa-miR-1-3p targets the mRNA of SLC25A30 [miRecords; PMID 15685193]

Intercellular roles and location: intracellular, receptor, transmembrane